MNXR178902: TRANS-RXNAVI-26524.ce.brachyexp.CPD-9550_CPD-9550

Reaction: PMF (MNXM01) [side 1] + 6,6-kestotetraose (MNXM1363484) [side 1] = PMF (MNXM01) [side 2] + 6,6-kestotetraose (MNXM1363484) [side 2]
Mass and charge balanced. Transport between compartments.
Compounds:
- PMF (MNXM01; mnx:PMF), H, charge 1, SMILES [H+]
- 6,6-kestotetraose (MNXM1363484; seedM:cpd25730), C24H42O21, charge 0, SMILES OC[C@@H]1O[C@H](O[C@]2(CO)O[C@H](CO[C@]3(CO)O[C@H](CO[C@]4(CO)O[C@H](CO)[C@@H](O)[C@@H]4O)[C@@H](O)[C@@H]3O)[C@@H](O)[C@@H]2O)[C@H](O)[C@@H](O)[C@@H]1O

The same reaction in each source database:
- ModelSEED rxn29616 (TRANS-RXNAVI-26524.ce.brachyexp.CPD-9550_CPD-9550): H+ [outside] + 6,6-kestotetraose [outside] = H+ [inside] + 6,6-kestotetraose [inside]
